# proprotein convertase subtilisin/kexin type 6
Class: enzyme
Family: S8: Subtilisin
Genes: human PCSK6; mouse Pcsk6; rat Pcsk6

Ligands:
- furin inhibitor peptide (inhibitor, inhibition; pKi 6.8; human; PMID 17537721)
- multi-Leu (ML)-peptide (inhibitor, inhibition; pKi 7.7; human; PMID 23126600)
- peptide 18 [PMID: 24350995] (inhibitor, inhibition; pKi 8.5; human; PMID 24350995)
- phenylacetyl-Arg-Val-Arg-4-amidinobenzylamide (inhibitor, inhibition; pKi 9.2; human; PMID 20038105)